Secreted frizzled-related protein (sFRP)
Organism: Homo sapiens
Source: UniProt family, family

Members (5):
FRZB, SFRP1, SFRP2, SFRP4, SFRP5